Reaction: ATP + Proline <-> Diphosphate + Prolyl-AMP (SABIO-RK)

Agrobacterium tumefaciens: Amino acid--[acyl-carrier-protein] ligase (EC 6.2.1.n2), Atu2573 (Q7CWR3). Source: Homologs of aminoacyl-tRNA synthetases acylate carrier proteins and provide a link between ribosomal and nonribosomal peptide synthesis (PMID 20663952).
  - ATP + Proline => Diphosphate + Prolyl-AMP; recombinant; pH 7.5, 30 °C; concentration(Diphosphate) 0.001 M, concentration(ATP) 0.004 M, Km(Proline) 0.046 ± 0.008 M, kcat 0.11 ± 0.01 s^-1, kcat/Km(Proline) 2.4 ± 0.1 M^-1 s^-1
Escherichia coli: proline---tRNA ligase (EC 6.1.1.15).
  - ATP + Proline => Diphosphate + Prolyl-AMP; rate law Michaelis-Menten; pH 8, 37 °C; kcat/Km(Proline) 2.8e+05 M^-1 s^-1, concentration(ATP) 0.002 M, Km(Proline) 0.00025 ± 3.5e-05 M, concentration(Proline) 5e-05 to 0.002 M, concentration(unknown compound) 1e-09 M, kcat 70 ± 25 s^-1